# Tiletamine hydrochloride (USP)
KEGG drug D06146

## Properties
Formula: C12H17NOS. HCl
Exact mass: 259.0798
Mol weight: 259.80

## Efficacy
Anesthetic, Anticonvulsant

## Pathways of the targets
Neuroactive ligand-receptor interaction (hsa04080)
Glutamatergic synapse (hsa04724)

## Interactions
Drug interaction

## Class
Neuropsychiatric agent
DG01498  NMDA receptor antagonist

## Classification
Drug groups > Neuropsychiatric agent > DG01498  NMDA receptor antagonist > DG01380  Tiletamine
Target-based classification of drugs > Ion channels > Ligand-gated ion channels > Glutamate (ionotropic), NMDA > GRIN (NMDAR)

## Comment
Phencyclidine derivative
Chemical structure group: DG01380

## Cross-references
CAS: 14176-50-2
PubChem: 47207804
LigandBox: D06146
NIKKAJI: J244.780K
